Nitrobenzene: biotransformation pathway (enviPath, EAWAG-BBD)

Pseudomonas pseudoalcaligenes JS45 can grow with nitrobenzene as the sole source of carbon, nitrogen, and energy. The strategy the bacterium uses in this pathway is to reduce the nitroaromatic first to make it more susceptible to degradation by a dioxygenase reaction. The last compound shown in this branch of the pathway, 2-aminomuconic semialdehyde, disappears from cell extracts in a NAD+-dependent reaction ([http://www.ncbi.nlm.nih.gov/pubmed/8368838|Nishino and Spain, 1993]). Comamonas sp. CNB-1 and other organisms can degrade 4-chloronitrobenzene by a very similar pathway ([http://www.ncbi.nlm.nih.gov/pubmed/17526790|Ma et al., 2007]). Comamonas sp. JS765 can also use nitrobenzene as the sole source of carbon, nitrogen, and energy. It inserts dioxygen directly into nitrobenzene, with concomitant reduction of the substrate to form catechol (Nishino and Spain (1995) Applied and Environmental Microbiology 61:2308-2313). Aniline also is degraded to catechol in a similar manner by Delftia sp. AN3 ([http://www.ncbi.nlm.nih.gov/pubmed/11956754|Liu et al., 2002]), and this reaction, catalyzed by aniline dioxygenase, has been added to the nitrobenzene pathway. Rhodococcus erythropolis AN-13, Pseudomonas putida mt-2, Moraxella sp. strain G., and Hydrogenophaga palleronii S5 can also carry out this reaction ([http://www.ncbi.nlm.nih.gov/pubmed/12957929|Takenaka et al., 2003]).